Pathway figure: Chemoresistance in breast cancer: PI3K/Akt pathway inhibitors vs the current chemotherapy
Paper: Chemoresistance in breast cancer: PI3K/Akt pathway inhibitors vs the current chemotherapy. Parham Jabbarzadeh Kaboli, et al. Am J Cancer Res. 2021;11(10):5155-5183. PMC8569340, F3
Possible Homo sapiens genes, matched automatically to the figure's text: EGF, BRAF, EGFR, PTEN, MTOR, IFNG, IRF1, BRD4

Caption: Collaborations of Akt, MAPK, and JAK/STAT pathways in suppressing the anti-cancer immune system. Under hypoxic conditions provided by Akt signalling, PD-L1 is expressed by breast cancer cells to inhibit T-cells. Three main signalling pathways are involved. RTKs triggers PI3K/Akt and MAPK pathways, whereas cytokine receptors (CR) are activated by cytokines released into the TME. JAK/STAT signalling is then activated to recruit STAT1/3 and other transcription factors on some specific gene promoters including the PD-L1 promoter. Simultaneously, proliferation and metastasis are activated and anti-cancer immunity inactivated. S6 and CSN are ribosomal protein S6 and components of the eukaryotic translation factors 3 (eIF-3) complex, respectively, involved in protein synthesis. “Redesigned from Pharmacological Research, Volume 156, Jabbarzadeh Kaboli et al., Akt-targeted therapy as a promising strategy to overcome drug resistance in breast cancer-A comprehensive review from chemotherapy to immunotherapy, 104806, Copyright (June 2020), with permission from Elsevier”.
